Pathway: acetyl-CoA biosynthesis
Organism: Gemmatimonas aurantiaca (strain DSM 14586 / JCM 11422 / NBRC 100505 / T-27)

Class: Metabolic intermediate biosynthesis

Sub-pathway: acetyl-CoA from acetate
Step 1 of 2: Acetate kinase, gene ackA (GAU_2221), UniProt C1A9T6, EC 2.7.2.1
  acetate + ATP = acetyl phosphate + ADP [RHEA:11352]
  Cofactors: Mg(2+), Mn(2+)
  Location: Cytoplasm
  Function: Catalyzes the formation of acetyl phosphate from acetate and ATP. Can also catalyze the reverse reaction.
  Evidence for the pathway: by sequence model
